Organism: Homo sapiens

Complexes listed under this subunit:
[this subunit] x2 [PDB; PDB:4wkr, PDB:6d12]

Subunit: LARP7